Relations of Homo sapiens GK5 in HumanCyc, through Pathway Commons
The pairs below are inferred automatically from reactions and complexes. Any citations are for those, not for the pair itself.

GK5 catalyses a step that follows the step catalysed by ABHD12; ABHD6; CRLS1 [PMID 16678169]; LIPE [PMID 8812477]; MGLL.
GK5 catalyses a step that precedes the step catalysed by GPAM; GPAT2; GPAT3; GPAT4; PGS1.